ArsR regulon
Desulfovibrio magneticus RS-1, RegPrecise 3

Biological process: Arsenic resistance
Effector: Arsenate
Regulator family: ArsR
Regulator locus tag: DMR_20150, DMR_37390
Regulog: ArsR - Desulfovibrionales
Regulator type: Transcription factor
Regulation mode: repressor
Size: 7 genes in 3 operons
Method: comparative genomics reconstruction; positions are relative to the first gene's start codon

Regulated operons:
- Desal_3293-DMR_37410-DMR_37420. Sites: ATTTTGCTATTTGGCAAAAC at -84 (score 5.7); ATTTGGCAAAACATACAAAT at -76 (score 5.4). Genes: Desal_3293 (DMR_37400): hypothetical protein; DMR_37410: permease; DMR_37420: redox-active disulfide protein 2.
- arsR. Sites: TTTTGGCTATTTTGCCAAAT at -47 (score 5.7); ATTTTGCCAAATAGAAAACG at -39 (score 4.6). Genes: arsR (DMR_37390): ArsR family transcriptional regulator.
- DMR_20130-DMR_20120-DMR_20110. Sites: ATTTTGCCTTTTGACCAAAT at -57 (score 5.3); TTTTGACCAAATAGCAAATC at -49 (score 4.4). Genes: DMR_20130: permease; DMR_20120: Carboxymuconolactone decarboxylase; DMR_20110: redox-active disulfide protein 2.
